RHEA:75595: (13S)-hydroperoxy-(9Z,11E)-octadecadienoate = 11-hydroxy-12,13-epoxy-(9Z)-octadecenoate

Participants:
- (13S)-hydroperoxy-(9Z,11E)-octadecadienoate [13(S)-HPODE(1−)]: CHEBI:57466; formula C18H31O4, charge -1; SMILES CCCCC[C@@H](/C=C/C=C\CCCCCCCC(=O)[O-])OO
- 11-hydroxy-12,13-epoxy-(9Z)-octadecenoate [(9Z)-11-hydroxy-12,13-epoxyoctadecenoate(1−)]: CHEBI:194353; formula C18H31O4, charge -1; SMILES CCCCCC1OC1C(O)/C=C\CCCCCCCC(=O)[O-]
Reaction SMILES (left to right): CCCCC[C@@H](/C=C/C=C\CCCCCCCC(=O)[O-])OO>>CCCCCC1OC1C(O)/C=C\CCCCCCCC(=O)[O-]
Status: approved, chemically balanced.

Enzymes curated in Swiss-Prot (1 proteins, 1 organisms):
- Ectocarpus siliculosus (Brown alga) (Conferva siliculosa): EAS, Epoxyalcohol synthase CYP5164B1 (A0A1L3HS58; physiological direction left-to-right; experimental; PMID:27863255)

Literature: PMID:27863255
